MAP1A (microtubule-associated protein 1A)
Signalling relations curated in SPIKE. Organism: Homo sapiens.

Upstream: ATM regulates (effect not stated) MAP1A by phosphorylation. Shelly [Matsuoka 2007, PMID 17525332]
Interacts with: MAP1LC3B [PMID 20562859]; MAP1LC3A [PMID 20562859]; GRB2 (Y2H) [PMID 20936779]; RHOB (Y2H) [PMID 19637314]; CACNB4 (Y2H) [PMID 17145710]; DISC1 (Y2H) [PMID 12812986, 17145710]